A KEGG ortholog group

Pathways:
* Neuroactive ligand-receptor interaction (map04080)
* Hormone signaling (map04081)
* map04900 (map04900)

Functional classification:
* KEGG Orthology (KO) > Brite Hierarchies > Protein families: signaling and cellular processes > G protein-coupled receptors
* G protein-coupled receptors > Secretin receptor family > Gut peptide > Vasoactive intestinal polypeptide (VIP) and pituitary adenyl cyclase-activating peptide (PACAP)

The ortholog described above: vasoactive intestinal peptide receptor 1
KEGG ortholog K04589
Symbol: VIPR1

Genes in model organisms:
* Homo sapiens (human): VIPR1
* Mus musculus (house mouse): Vipr1
* Rattus norvegicus (rat): Vipr1
* Danio rerio (zebrafish): ghrhr2, vipr1a, vipr1b, ghrhra, ghrhrb

Cross-references:
* GO: 0004999
* TC: 9.A.14.4.9

References:
* Gagnon AW et al. Molecular cloning and functional characterization of a human liver vasoactive intestinal peptide receptor. Cell Signal 6:321-33 (1994) PMID:7917790
